Reaction: (2S)-2-acetolactate (MNXM1103847) + NADPH (MNXM738702) = NADP(+) (MNXM5) + 2,3-dihydroxy-3-isovalerate (MNXM91858)
Not balanced or not checked.
Compounds:
- (2S)-2-acetolactate (MNXM1103847; chebi:58476), C5H7O4, charge -1, SMILES CC(=O)[C@](C)(O)C(=O)[O-]
- NADPH (MNXM738702; chebi:57783), C21H26N7O17P3, charge -4, SMILES NC(=O)C1=CN([C@@H]2O[C@H](COP(=O)([O-])OP(=O)([O-])OC[C@H]3O[C@@H](N4C=NC5=C4N=CN=C5N)[C@H](OP(=O)([O-])[O-])[C@@H]3O)[C@@H](O)[C@H]2O)C=CC1
- NADP(+) (MNXM5; chebi:58349), C21H25N7O17P3, charge -3, SMILES NC(=O)C1=CC=C[N+]([C@@H]2O[C@H](COP(=O)([O-])OP(=O)([O-])OC[C@H]3O[C@@H](N4C=NC5=C4N=CN=C5N)[C@H](OP(=O)([O-])[O-])[C@@H]3O)[C@@H](O)[C@H]2O)=C1
- 2,3-dihydroxy-3-isovalerate (MNXM91858; seedM:cpd16120)

The same reaction in each source database:
- ModelSEED: NADPH + ALCTT = NADP + 2,3-dihydroxy-3-isovalerate

Names: rbs_28

Source identifiers: ModelSEED rxn11031
MetaNetX MNXR136432
